Drug: Cobimetinib (USAN/INN)
KEGG drug D10405

Properties
- Formula: C21H21F3IN3O2
- Exact mass: 531.0631
- Mol weight: 531.31

Efficacy
- Antineoplastic, Mitogen-activated extracellular signal-regulated kinase (MEK) inhibitor

Targets
- MAP2K (MEK)

Pathways of the targets
- MAPK signaling pathway (hsa04010)
- ErbB signaling pathway (hsa04012)
- Ras signaling pathway (hsa04014)
- Pathways in cancer (hsa05200)

Class
- Antineoplastic
- DG03137  MEK inhibitor

Classification
- Anatomical Therapeutic Chemical (ATC) classification > L ANTINEOPLASTIC AND IMMUNOMODULATING AGENTS > L01 ANTINEOPLASTIC AGENTS > L01E PROTEIN KINASE INHIBITORS > L01EE Mitogen-activated protein kinase (MEK) inhibitors > L01EE02 Cobimetinib
- Drug groups > Antineoplastic > DG03137  MEK inhibitor > DG01825  Cobimetinib
- Target-based classification of drugs > Protein kinases > Serine/threonine kinases > STE group > MAP2K (MEK)

Comment
- ATC code: L01EE02
- Chemical structure group: DG01825
- Product (DG01825): D10615<US>

Cross-references
- CAS: 934660-93-2
- PubChem: 172232498
- PDB-CCD: EUI[PDBj]
